Regulog: H16_B2241 - Ralstonia
Species: Ralstonia
Database: RegPrecise 3
Biological process: Alkanesulfonates utilization
Regulator family: GntR/Others
Regulator type: Transcription factor
Genomes: Cupriavidus taiwanensis (7 genes); Ralstonia eutropha H16 (8 genes); Ralstonia pickettii 12J (6 genes)
Most common sites: ACTTGTCATAACACGC, ACTTGTTATGACGAGT

Regulated gene orthologs, most conserved first:
- H16_B2241 (Putative alkanesulfonate metabolism utilization regulator, GntR family): 3 of 3 genomes (RALTA_B2018, H16_B2241, Rpic_4094)
- PA2298 (Putative reductase (alkanesulfonate metabolism)): 3 of 3 genomes (RALTA_B2019, H16_B2242, Rpic_4093)
- PA2297 (Probable ferredoxin): 3 of 3 genomes (RALTA_B2020, H16_B2243, Rpic_4092)
- PA2296 (Alkanesulfonates ABC transporter, substrate-binding protein): 3 of 3 genomes (RALTA_B2021, H16_B2244, Rpic_4089)
- PA2293 (FOG: HEAT repeat protein): 3 of 3 genomes (RALTA_B2024, H16_B2247, Rpic_4091)
- PA2295 (Alkanesulfonates ABC transporter, permease protein): 2 of 3 genomes (RALTA_B2022, H16_B2245)
- PA2294 (Alkanesulfonates ABC transporter, ATPase component): 2 of 3 genomes (RALTA_B2023, H16_B2246)
- PA2292 (hypothetical protein): 2 of 3 genomes (H16_B2248, Rpic_4090)
